Parageobacillus thermoglucosidasius NCIMB 11955 genome-scale model (BioModels BIOMD0000001084): 00620 - Pyruvate metabolism
Organism: Parageobacillus thermoglucosidasius
52 reactions and 71 genes.

- CoA + NAD+ + Acetaldehyde <-> Acetyl-CoA + NADH + H+ in the cytosol. acetaldehyde:NAD+ oxidoreductase (CoA-acetylating) (EC 1.2.1.10), encoded by RTMO01253 or RTMO02838 or RTMO03546 or RTMO04740 or RTMO01888.
- Acetyl-CoA + H+ + Orthophosphate -> CoA + Acetyl phosphate in the cytosol. acetyl-CoA:phosphate acetyltransferase (EC 2.3.1.8), encoded by RTMO04839.
- Acetyl phosphate + ADP -> ATP + Acetate + H+ in the cytosol. ATP:acetate phosphotransferase (EC 2.7.2.15, 2.7.2.1), encoded by RTMO00945.
- CoA + ATP + Acetate -> Pyrophosphate + AMP + Acetyl-CoA in the cytosol. Acetate:CoA ligase (AMP-forming) (EC 6.2.1.1), encoded by RTMO00940 or RTMO01624 or RTMO02405 or RTMO02238.
- 2 Acetyl-CoA + H+ <-> CoA + Acetoacetyl-CoA in the cytosol. Acetyl-CoA:acetyl-CoA C-acetyltransferase (EC 2.3.1.9), encoded by RTMO01628 or RTMO00176.
- H2O + Acetyl-CoA + Glyoxylate -> CoA + (S)-Malate + H+ in the cytosol. L-Malate glyoxylate-lyase (CoA-acetylating) (EC 2.3.3.9), encoded by RTMO01832.
- (S)-Malate + NAD+ -> CO2 + Pyruvate + NADH in the cytosol. (S)-malate:NAD+ oxidoreductase (decarboxylating) (EC 1.1.1.38, 1.1.1.39), encoded by RTMO01831 or RTMO01473.
- Pyruvate + Thiamine diphosphate + H+ -> 2-Hydroxyethyl-ThPP + CO2 in the cytosol. pyruvate:thiamin diphosphate acetaldehydetransferase (decarboxylating) (EC 1.2.4.1, 2.2.1.6, 4.1.1.1), encoded by RTMO00831 or RTMO00549 or RTMO03630 or RTMO02719 or RTMO00138 or RTMO04026 or RTMO00139 or RTMO02716 or RTMO00832.
- Enzyme N6-(lipoyl)lysine + 2-Hydroxyethyl-ThPP <-> S-Acetyldihydrolipoamide-E + Thiamine diphosphate in the cytosol. pyruvate dehydrogenase (acetyl-transferring) (EC 1.2.4.1), encoded by RTMO00831 or RTMO03630 or RTMO04026 or RTMO00138 or RTMO00139 or RTMO00832.
- S-Acetyldihydrolipoamide-E + CoA <-> Dihydrolipoamide-E + Acetyl-CoA in the cytosol. acetyl-CoA:enzyme N6-(dihydrolipoyl)lysine S-acetyltransferase (EC 2.3.1.12), encoded by RTMO01601 or RTMO00137 or RTMO00828 or RTMO03629.
- ATP + Acetyl-CoA + HCO3- -> Malonyl-CoA + ADP + Orthophosphate in the cytosol. acetyl-CoA:carbon-dioxide ligase (ADP-forming) (EC 6.4.1.2), encoded by RTMO00015 or RTMO02432 or RTMO02431.
- Butanoyl-CoA + Acetyl-CoA <-> CoA + 3-Oxohexanoyl-CoA in the cytosol. butanoyl-CoA:acetyl-CoA C-butanoyltransferase (EC 2.3.1.9, 2.3.1.16), encoded by RTMO02611 or RTMO00176 or RTMO02305 or RTMO01628 or RTMO03780.
- H2O + 3-Methyl-2-oxobutanoic + Acetyl-CoA -> CoA + H+ + (2S)-2-Isopropylmalate in the cytosol. acetyl-CoA:3-methyl-2-oxobutanoate C-acetyltransferase (thioester-hydrolysing, carboxymethyl-forming) (EC 2.3.3.13), encoded by RTMO02722.
- Dihydrolipoamide-E + NAD+ <-> Enzyme N6-(lipoyl)lysine + NADH + H+ in the cytosol. enzyme N6-(dihydrolipoyl)lysine:NAD+ oxidoreductase (EC 1.8.1.4), encoded by RTMO00135 or RTMO00827 or RTMO01152.
- Enzyme N6-(lipoyl)lysine + Pyruvate + H+ -> S-Acetyldihydrolipoamide-E + CO2 in the cytosol. pyruvate:[dihydrolipoyllysine-residue acetyltransferase]-lipoyllysine 2-oxidoreductase (decarboxylating, acceptor-acetylating) (EC 1.2.4.1), encoded by RTMO05981.
- CoA + Pyruvate -> Acetyl-CoA + Formate in the cytosol. Acetyl-CoA:formate C-acetyltransferase (EC 2.3.1.54), encoded by RTMO02835 or RTMO02836.
- ATP + Pyruvate + HCO3- -> Oxaloacetate + H+ + ADP + Orthophosphate in the cytosol. Pyruvate:carbon-dioxide ligase (ADP-forming) (EC 6.4.1.1), encoded by RTMO00810.
- Oxaloacetate + H+ -> CO2 + Pyruvate in the cytosol. oxaloacetate carboxy-lyase (pyruvate-forming) (EC 4.1.1.3, 1.1.1.38, 1.1.1.40), encoded by RTMO01831 or RTMO01473.
- (S)-Lactate + NAD+ <-> Pyruvate + NADH + H+ in the cytosol. (S)-Lactate:NAD+ oxidoreductase (EC 1.1.1.27), encoded by RTMO04782 or RTMO04783.
- ATP + Oxaloacetate + H+ -> CO2 + Phosphoenolpyruvate + ADP in the cytosol. ATP:oxaloacetate carboxy-lyase (transphosphorylating (EC 4.1.1.49), encoded by RTMO05053.
- Phosphoenolpyruvate + ADP -> ATP + Pyruvate in the cytosol. ATP:pyruvate 2-O-phosphotransferase (EC 2.7.1.40), encoded by RTMO02253.
- GDP + Phosphoenolpyruvate -> Pyruvate + GTP in the cytosol. GTP:pyruvate 2-O-phosphotransferase (EC 2.7.1.40), encoded by RTMO02253.
- Phosphoenolpyruvate + CDP -> Pyruvate + CTP + H+ in the cytosol. CTP:pyruvate 2-O-phosphotransferase (EC 2.7.1.40), encoded by RTMO02253.
- UDP + Phosphoenolpyruvate -> Pyruvate + UTP in the cytosol. UTP:pyruvate 2-O-phosphotransferase (EC 2.7.1.40), encoded by RTMO02253.
- Phosphoenolpyruvate + IDP -> Pyruvate + ITP in the cytosol. ITP:pyruvate 2-O-phosphotransferase (EC 2.7.1.40), encoded by RTMO02253.
- dGDP + Phosphoenolpyruvate -> Pyruvate + dGTP in the cytosol. dGTP:pyruvate 2-O-phosphotransferase (EC 2.7.1.40), encoded by RTMO02253.
- (S)-Malate + NAD+ <-> Oxaloacetate + NADH + H+ in the cytosol. (S)-malate:NAD+ oxidoreductase (EC 1.1.1.37, 1.1.1.299), encoded by RTMO02227.
- H2O + Fumarate <-> (S)-Malate in the cytosol. (S)-malate hydro-lyase (fumarate-forming) (EC 4.2.1.2), encoded by RTMO00614.
- (S)-Malate + FAD -> Oxaloacetate + FADH2 in the cytosol. (S)-Malate:FAD oxidoreductase (EC 1.1.5.4), encoded by RTMO00531.
- Menaquinone + (S)-Malate -> Menaquinol + Oxaloacetate in the cytosol. (S)-malate:quinone oxidoreductase (EC 1.1.5.4), encoded by RTMO05977.
- Menaquinone + Succinate <-> Menaquinol + Fumarate in the cytosol. succinate:quinone oxidoreductase (EC 1.3.5.1), encoded by RTMO04978 or RTMO04977 or RTMO04976.
- (S)-Malate + Oxygen -> H2O2 + Oxaloacetate in the cytosol. (S)-Malate:oxygen oxidoreductase (EC 1.1.5.4), encoded by RTMO05982.
- H2O + Acetyl phosphate -> Acetate + 2 H+ + Orthophosphate in the cytosol. Acetyl phosphate phosphohydrolase (EC 3.6.1.7), encoded by RTMO00593.
- Glyoxylate + NADPH + H+ -> Glycolate + NADP+ in the cytosol. glycolate:NADP+ oxidoreductase (EC 1.1.1.79), encoded by RTMO03094.
- H2O + NAD+ + Acetaldehyde -> Acetate + NADH + 2 H+ in the cytosol. Acetaldehyde:NAD+ oxidoreductase (EC 1.2.1.3), encoded by RTMO02613 or RTMO03923 or RTMO02577 or RTMO02625 or RTMO03151 or RTMO00551 or RTMO01884.
- NADH + Glyoxylate + H+ -> Glycolate + NAD+ in the cytosol. Glycolate:NAD+ oxidoreductase (EC 1.1.1.79, 1.1.1.26, 1.1.1.29), encoded by RTMO03094.
- CoA + 2-Methylacetoacetyl-CoA -> Acetyl-CoA + Propanoyl-CoA in the cytosol. acetyl-CoA:propanoyl-CoA 2-C-acetyltransferase (EC 2.3.1.9, 2.3.1.16), encoded by RTMO00176 or RTMO02611 or RTMO02305 or RTMO03780 or RTMO01628.
- 2-Hydroxybutanoic acid + NAD+ -> NADH + 2 H+ + 2-Oxobutanoate in the cytosol. 2-Hydroxybutyrate:NAD+ oxidoreductase (EC 1.1.1.27), encoded by RTMO04783 or RTMO04782.
- Propanoate + ATP + 2 H+ -> Propionyladenylate + Pyrophosphate in the cytosol. ATP:propanoate adenylyltransferase (EC 6.2.1.1, 6.2.1.17), encoded by RTMO00940 or RTMO01624 or RTMO02405 or RTMO02238.
- Propionyladenylate + CoA -> AMP + H+ + Propanoyl-CoA in the cytosol. Propionyladenylate:CoA propionyltransferase (EC 6.2.1.1, 6.2.1.17), encoded by RTMO02238 or RTMO00940 or RTMO02405 or RTMO01624.
- H2O + NAD+ + D-Glyceraldehyde <-> D-Glycerate + NADH + 2 H+ in the cytosol. D-Glyceraldehyde:NAD+ oxidoreductase (EC 1.2.1.3), encoded by RTMO02625 or RTMO02613 or RTMO01884 or RTMO03151 or RTMO00551 or RTMO03923 or RTMO02577.
- H2O + 4-Aminobutanal + NADP+ -> 4-Aminobutanoate + NADPH + 2 H+ in the cytosol. 4-Aminobutyraldehyde:NAD+ oxidoreductase (EC 1.2.1.3), encoded by RTMO03923 or RTMO02577 or RTMO02613 or RTMO03151 or RTMO02625 or RTMO01884 or RTMO00551.
- Mercaptopyruvate + NADH + H+ -> 3-Mercaptolactate + NAD+ in the cytosol. 3-Mercaptolactate:NAD+ oxidoreductase (EC 1.1.1.27), encoded by RTMO04783 or RTMO04782.
- Dihydrolipoylprotein + NAD+ -> Lipoylprotein + NADH + H+ in the cytosol. dihydrolipoylprotein:NAD+ oxidoreductase (EC 1.8.1.4), encoded by RTMO00135 or RTMO01152 or RTMO00827.
- H2O + (S)-Methylmalonate semialdehyde + NAD+ -> Methylmalonate + NADH + H+ in the cytosol. (S)-Methylmalonate semialdehyde:NAD+ oxidoreductase (EC 1.2.1.3), encoded by RTMO03151 or RTMO00551 or RTMO03923 or RTMO02577 or RTMO02625 or RTMO02613 or RTMO01884.
- Methylglyoxal + NADH + H+ -> NAD+ + L-Lactaldehyde in the cytosol. (S)-lactaldehyde:NADP+ oxidoreductase (EC 1.1.1.79, 1.1.1.78), encoded by RTMO05979.
- H2O + NAD+ + L-Lactaldehyde -> (S)-Lactate + NADH + 2 H+ in the cytosol. Llactaldehyde dehydrogenase (EC 1.2.1.22), encoded by yuxG.
- Menaquinone [cytosol] + FADH2 [cytosol] + 2 H+ [extracellular space] -> Menaquinol [cytosol] + FAD [cytosol] + 2 H+ [cytosol]. Succinate dehydrogenase (EC 1.3.5.1), encoded by RTMO06046.
- H2O + (R)-S-Lactoylglutathione -> (R)-Lactate + Reduced glutathione + H+ in the cytosol. (R)-S-Lactoylglutathione hydrolase (EC 3.1.2.6), encoded by RTMO00067.
- Methylglyoxal + Reduced glutathione -> (R)-S-Lactoylglutathione in the cytosol. (R)-S-Lactoylglutathione methylglyoxal-lyase (isomerizing) (EC 4.4.1.5), encoded by RTMO03695.
- H2O + beta-1-3-galactobiocysteine -> (R)-Lactate + H+ + Bacillithiol in the cytosol. GLYOXBACIL (EC 3.1.2.6), encoded by RTMO06140.
- Methylglyoxal + Bacillithiol -> beta-1-3-galactobiocysteine in the cytosol. LBACIL (EC 4.4.1.5), encoded by RTMO06141.

Genes: RTMO00831, RTMO00549, RTMO03630, RTMO02719, RTMO00138, RTMO04026, RTMO00139, RTMO02716, RTMO00832, RTMO02253, RTMO02835, RTMO02836, RTMO01831, RTMO01473, RTMO01253, RTMO02838, RTMO03546, RTMO04740, RTMO01888, RTMO04839, RTMO00940, RTMO01624, RTMO02405, RTMO02238, RTMO01628, RTMO00176, RTMO00945, RTMO00593, RTMO05053, RTMO02227, RTMO00810, RTMO04978, RTMO04977, RTMO04976, RTMO03094, RTMO01832, RTMO04782, RTMO04783, RTMO02613, RTMO03923, RTMO02577, RTMO02625, RTMO03151, RTMO00551, RTMO01884, RTMO00015, RTMO02432, RTMO02431, RTMO02611, RTMO02305, RTMO03780, RTMO00614, RTMO02722, RTMO00531, RTMO00067, RTMO03695, RTMO01601, RTMO00137, RTMO00828, RTMO03629, RTMO00135, RTMO01152, RTMO00827, RTMO05977, RTMO05979, RTMO05981, RTMO05982, RTMO06046, RTMO06140, RTMO06141, yuxG